Organism: Yersinia pestis (strain Pestoides F)

Sub-pathway: (R)-lactate from methylglyoxal
Step 2 of 2: Hydroxyacylglutathione hydrolase, gene gloB (YPDSF_1633), UniProt A4TL56, EC 3.1.2.6
  an S-(2-hydroxyacyl)glutathione + H2O = a 2-hydroxy carboxylate + glutathione + H(+) [RHEA:21864]
  Cofactors: Zn(2+)
  Function: Thiolesterase that catalyzes the hydrolysis of S-D-lactoyl-glutathione to form glutathione and D-lactic acid.
  Evidence for the pathway: by sequence model

Pathway: methylglyoxal degradation (secondary metabolite metabolism) in Yersinia pestis (strain Pestoides F).
